Ortholog: [histone H3]-dimethyl-L-lysine9 demethylase
KEGG ortholog K15601
Symbol: KDM3
EC: 1.14.11.65

Pathways:
- Thermogenesis (map04714)

Diseases:
- Diets-Jongmans syndrome (H02521)

Functional classification:
- KEGG Orthology (KO) > Brite Hierarchies > Protein families: genetic information processing > Chromosome and associated proteins
- Enzymes > 1. Oxidoreductases > 1.14  Acting on paired donors, with incorporation or reduction of molecular oxygen > 1.14.11  With 2-oxoglutarate as one donor, and incorporation of one atom of oxygen into each donor > 1.14.11.65  [histone H3]-dimethyl-L-lysine9 demethylase
- Chromosome and associated proteins > Eukaryotic type > Histone modification proteins > Histone demethylases

Genes in model organisms:
- Homo sapiens (human): KDM3B, KDM3A
- Mus musculus (house mouse): Kdm3a, Kdm3b
- Drosophila melanogaster (fruit fly): Kdm3
- Arabidopsis thaliana (thale cress): AT1G09060, AT1G11950, AT1G62310, IBM1, AT4G00990, B160
- Rattus norvegicus (rat): Kdm3a, Kdm3b
- Danio rerio (zebrafish): kdm3b
- Oryza sativa japonica (Japanese rice): 4328036, 4331234, 4332818, 4333174, 4346966

Cross-references:
- GO: 0032454

References:
- Yamane K et al. JHDM2A, a JmjC-containing H3K9 demethylase, facilitates transcription activation by androgen receptor. Cell 125:483-95 (2006) doi:10.1016/j.cell.2006.03.027
- Hoog C et al. Analysis of a murine male germ cell-specific transcript that encodes a putative zinc finger protein. Mol Reprod Dev 30:173-81 (1991) PMID:1793593
